Organism: Homo sapiens

Ligands in cell-cell communication lists:
BMP2 (Bone morphogenetic protein 2): listed by CellChatDB v2, CellPhoneDB v5, ICELLNET v2; BMP signalling; secreted signaling; KEGG: hsa04350; Signaling by BMP; ligand-receptor; Cytokine: TGF; PMID 26893264, 22710174, 18436533
BMP4 (Bone morphogenetic protein 4): listed by CellChatDB v2, CellPhoneDB v5, ICELLNET v2; BMP signalling; secreted signaling; KEGG: hsa04350; Signaling by BMP; ligand-receptor; Cytokine: TGF; PMID 26893264, 22710174, 18436533
BMP5 (Bone morphogenetic protein 5): listed by CellChatDB v2, CellPhoneDB v5, ICELLNET v2; BMP signalling; secreted signaling; KEGG: hsa04350; Signaling by BMP; ligand-receptor; Cytokine: TGF; PMID 26893264, 22710174, 27481709
BMP6 (Bone morphogenetic protein 6): listed by CellChatDB v2, CellPhoneDB v5, ICELLNET v2; BMP signalling; secreted signaling; KEGG: hsa04350; Signaling by BMP; ligand-receptor; Cytokine: TGF; PMID 26893264, 22710174, 27481709
BMP7 (Bone morphogenetic protein 7): listed by CellChatDB v2, CellPhoneDB v5, ICELLNET v2; BMP signalling; secreted signaling; KEGG: hsa04350; Signaling by BMP; ligand-receptor; Cytokine: TGF; PMID 26893264, 22710174, 27481709
BMP8A (Bone morphogenetic protein 8A): listed by CellChatDB v2, CellPhoneDB v5, ICELLNET v2; BMP signalling; secreted signaling; KEGG: hsa04350; Signaling by BMP; ligand-receptor; Cytokine: TGF; PMID 26893264, 22710174, 27481709
GDF5 (Growth/differentiation factor 5): listed by CellChatDB v2, CellPhoneDB v5, ICELLNET v2; BMP signalling; secreted signaling; KEGG: hsa04350; Signaling by Growth differentiation factor; ligand-receptor; Cytokine: TGF; PMID 26893264, 22710174, 27481709
GDF6 (Growth/differentiation factor 6): listed by CellChatDB v2, CellPhoneDB v5, ICELLNET v2; BMP signalling; secreted signaling; KEGG: hsa04350; Signaling by Growth differentiation factor; ligand-receptor; Cytokine: TGF; PMID 26893264, 22710174, 27481709
GDF7 (Growth/differentiation factor 7): listed by CellChatDB v2, CellPhoneDB v5, ICELLNET v2; BMP signalling; secreted signaling; KEGG: hsa04350; Signaling by Growth differentiation factor; ligand-receptor; Cytokine: TGF; PMID 26893264, 22710174, 27481709
BMP8B (Bone morphogenetic protein 8B): listed by CellChatDB v2, ICELLNET v2; BMP signalling; secreted signaling; KEGG: hsa04350; Cytokine: TGF; PMID 26893264, 27481709

Receptor: BMPR1B+ACVR2B